Text mining of the figure suggests these Homo sapiens genes: LOX, PEG10, SETMAR, RTL1, GSTM4, GGT1, GGTLC5P, GGTLC3, GGT2P, GGTLC4P

Caption: MCTR biosynthetic pathway. Structures are illustrated in most likely conformations based on biosynthetic evidence (, ). Stereochemistry of MCTR1, MCTR2, MCTR3, MaR1, and the maresin-epoxide intermediate are established (, ). The lipoxygenase responsible for 14-lipoxygenation and epoxidation reactions in human macrophages is human 12-LOX (, ). DPEP, dipeptidase; EH, epoxide hydrolase; LOX, lipoxygenase.
Paper: Maresin conjugates in tissue regeneration biosynthesis enzymes in human macrophages. Jesmond Dalli, et al. Proc Natl Acad Sci U S A. 2016 Oct 25;113(43):12232-12237. PMC5087052, F8
Pathway figure: MCTR biosynthetic pathway
